Organism: Homo sapiens
Source: miRTarBase
Content: experimentally tested microRNA to target interactions; genes are those of the organism named

Weak evidence from HITS-CLIP, PMID 23313552 (4):
- TNFRSF13C (TNF receptor superfamily member 13C)
- GINM1 (glycosylated integral membrane protein 1)
- SLC2A5 (solute carrier family 2 member 5)
- ARHGEF18 (Rho/Rac guanine nucleotide exchange factor 18)

Weak evidence from HITS-CLIP, PMID 23824327 (12):
ARSK, DNAL1, DYRK1A, ELK1, GDE1, GMCL1, KIAA1143, KNSTRN, PPM1D, RNF115, SRRD, SYNPO2L

Weak evidence from HITS-CLIP, PMID 27418678 (2):
- BTBD19 (BTB domain containing 19)
- MARCHF6 (membrane associated ring-CH-type finger 6)

Weak evidence from PAR-CLIP, HITS-CLIP, PMID 21572407 (1):
- QNG1 (Q-nucleotide N-glycosylase 1)

Weak evidence from PAR-CLIP, PMID 20371350 (1):
RAD54L2

Weak evidence from PAR-CLIP, PMID 21572407 (11):
CEP104, GTF2B, ZNF71, KLHL28, AGBL5, PCMT1, GSTM4, SYNJ2BP, WDR12, TAF11, ERCC1

Weak evidence from PAR-CLIP, PMID 22012620 (1):
- SLC8A1 (solute carrier family 8 member A1)

Weak evidence from PAR-CLIP, PMID 22291592 (1):
DESI1

Weak evidence from PAR-CLIP, PMID 23446348 (1):
IKZF3

Weak evidence from PAR-CLIP, PMID 23592263 (6):
- KLF10 (KLF transcription factor 10)
- SETD5 (SET domain containing 5)
- PGM2L1 (phosphoglucomutase 2 like 1)
- KCTD5 (potassium channel tetramerization domain containing 5)
- TMEM214 (transmembrane protein 214)
- SLC7A5 (solute carrier family 7 member 5)

Weak evidence from PAR-CLIP, PMID 26701625 (5):
PLEKHG5, PRMT1, SELENON, SLC16A3, TOR4A

Weak evidence from PAR-CLIP, PMID 27292025 (6):
- CCND1 (cyclin D1)
- CDCP1 (CUB domain containing protein 1)
- COX18 (cytochrome c oxidase assembly factor COX18)
- EDC3 (enhancer of mRNA decapping 3)
- ELAPOR1 (endosome-lysosome associated apoptosis and autophagy regulator 1)
- IMPACT (impact RWD domain protein)

microRNA: hsa-miR-3135a
